Pathway figure: Schematic representation of the nitrergic mechanism underlying penile erection and contributing pathways which may offer targets for management of recurrent ischemic priapism
Paper: Nitrergic Mechanisms for Management of Recurrent Priapism. Uzoma A. Anele, et al. Sex Med Rev. ;3(3):160-168. PMC4607075, F1
Text mining of the figure suggests these Homo sapiens genes: NOS1, NOS2, NOS3, RHOA, ROCK1, ROCK2, OPRPN, TERT, PDE5A

Caption: Schematic representation of the nitrergic mechanism underlying penile erection and contributing pathways which may offer targets for management of recurrent ischemic priapism. Decreased basal levels of PDE5 enzyme permits uncontrolled erection (priapism) because of the lack of the normal regulatory control mechanism involved in the return of the penis back to its flaccid state. Gray text represents current therapeutic approaches related to the nitrergic mechanism. White text represents potential pathways for future therapeutic approaches affecting the nitrergic mechanism. Circular arrows signify the pathway between penile erection states. Black arrows relate to the mechanism of penile erection. Gray arrows signify direct or indirect stimulation and gray T-shapes signify direct or indirect inhibition based on evidence suggesting associations of pathways in the setting of priapism. NO = nitric oxide, NOS = nitric oxide synthase, PDE5 = phosphodiesterase type 5, PDE5i = PDE5 inhibitor, TRT = testosterone replacement therapy
